Organism: Homo sapiens
Source: HPA subcellular, main location

Members (17):
- CACNA2D4, CATSPER3, CEP135, CFAP100, CFAP95, CLXN, DNAAF11, DNAH3, DNAH8, KIF13A, KLB, OR6P1, RAB27A, RCVRN, SPAG17, SPMIP2, WRAP73

Category: Mid piece;Principal piece